Candidate Homo sapiens genes, from OCR of the figure and alias matching: CD5L, SFTPA1, SFTPA2, KCNK2, FURIN, AKT1, AKT2, AKT3, EPHB2, MAPK1, MAPK3, CREB1, CREB3, CREB5, CREB3L1, CREB3L2, CREB3L3, CREB3L4, CREM, ATF1, ATF2

Caption: PE signaling pathway in neurons and pancreatic beta cells. PE is present in the general circulation, being secreted by several cells, such as adipocytes, skeletal muscle and the intestinal epithelium. PE is a specific K2P TREK-1 channel blocker, thus inducing partial plasma membrane depolarization. The subsequently induced calcium entry activates several signaling pathways: Akt, ERK and CaM-Kinases. The final resulting activation upregulates CREB transcriptional activity, maintaining cellular functions. As described, secreted peptides can modulate central and peripheral targets and provide co-benefits for different but related pathologies. In both cases, the target is a common molecular system that generates similar protective and functional improvements for the challenged organs
Paper: Unlocking Therapeutic Synergy: Tailoring Drugs for Comorbidities such as Depression and Diabetes through Identical Molecular Targets in Different Cell Types. Thierry Coppola, et al. Cells. 2023 Dec;12(23). PMC10706795, F4
Pathway figure: PE signaling pathway in neurons and pancreatic beta cells
